# hsa-miR-3927-3p

Organism: Homo sapiens
Source: miRTarBase
Content: experimentally tested microRNA to target interactions; genes are those of the organism named

Weak evidence from HITS-CLIP, PMID 23313552 (6):
- PRSS22 (serine protease 22)
- AMD1 (adenosylmethionine decarboxylase 1)
- EDEM3 (ER degradation enhancing alpha-mannosidase like protein 3)
- ADH5 (alcohol dehydrogenase 5 (class III), chi polypeptide)
- MRNIP (MRN complex interacting protein)
- TGFBR1 (transforming growth factor beta receptor 1)

Weak evidence from HITS-CLIP, PMID 23706177 (9):
ZNF578, INTS7, ZFAND4, CPA4, SLC11A2, MTX3, DNAH9, ZNF584, RAB19

Weak evidence from HITS-CLIP, PMID 23824327 (1):
CSRNP3

Weak evidence from HITS-CLIP, PMID 27418678 (1):
ACTC1

Weak evidence from PAR-CLIP, PMID 20371350 (10):
ZSWIM1, SLC35G1, DFFA, EXOC8, KRT33B, TRIM71, MAP3K21, GNG5, LIN28B, E2F6

Weak evidence from PAR-CLIP, PMID 21572407 (30):
ACVR2B ASPNAT C19orf47 CBX5 CCNT2 CDKN1A COLEC12 CSDE1 FAM135A FAM222B FGF2 HAND1 HSPA4L IGF2BP1 KCNJ2 MAPK1 MBD4 MED10 NXPE3 PEX11B PGRMC1 RAD18 RBM12B RIMOC1 SLC35E2B
TXLNG UBXN2B USP38 YIPF6 ZNF850

Weak evidence from PAR-CLIP, PMID 22012620 (1):
RPRD2

Weak evidence from PAR-CLIP, PMID 22100165 (3):
ARMH4 SH3GLB1 ZNF562

Weak evidence from PAR-CLIP, PMID 22291592 (3):
TBC1D19, BEST3, CISD1

Weak evidence from PAR-CLIP, PMID 23446348 (15):
AK4, ARID3B, CD59, COIL, E2F7, ESPL1, FBXW2, FERRY3, FIGN, FXR1, HOXA5, NCKIPSD, PHEX, YOD1, ZBTB6

Weak evidence from PAR-CLIP, PMID 23592263 (68):
PCGF3 AHR LRRC20 SACK1G SYNJ2BP C1RL MAP2K7 DISC1 RHD ACOT9 TUBB2A EDN1 MAPKBP1 BZW1 LIMD2 KREMEN1 KCTD21 TNFSF9 UCK2 ZNF587 ZNF8 ATG12 TMED5 GABPB1 AHCYL2
SEC62 MEIS3P1 MAMLD1 QDPR MTUS1 ICOSLG ZNF28 RABL2A BRPF1 EFHD2 DYNLL1 RPS24 RABL2B KLHDC8B COPS7B IGF1R CRY2 RRM1 OPA3 HERPUD1 MDM4 MAP3K2 PLAGL2 BCL7B RAB40C
FEM1A EIF4G2 PDP2 HIC2 THEM6 IFNLR1 CTNND1 NOM1 SLC20A1 COL8A1 OTULINL ZBTB5 MANBAL PGM2L1 YAE1 PLXND1 NOA1 ABT1

Weak evidence from PAR-CLIP, PMID 24398324 (19):
- CEP135 (centrosomal protein 135)
- CLDN12 (claudin 12)
- GATA6 (GATA binding protein 6)
- H2BC5 (H2B clustered histone 5)
- KPNA5 (karyopherin subunit alpha 5)
- MFSD8 (major facilitator superfamily domain containing 8)
- NCOA3 (nuclear receptor coactivator 3)
- NHLRC3 (NHL repeat containing 3)
- NPHP3 (nephrocystin 3)
- NSD1 (nuclear receptor binding SET domain protein 1)
- PDE12 (phosphodiesterase 12)
- RAB11FIP4 (RAB11 family interacting protein 4)
- RNFT1 (ring finger protein, transmembrane 1)
- SDR42E1 (short chain dehydrogenase/reductase family 42E, member 1)
- SLC10A7 (solute carrier family 10 member 7)
- SLC5A6 (solute carrier family 5 member 6)
- SMARCAD1 (SNF2 related chromatin remodeling ATPase with DExD box 1)
- SPTSSA (serine palmitoyltransferase small subunit A)
- STRN (striatin)

Weak evidence from PAR-CLIP, PMID 26701625 (12):
- ALDH4A1 (aldehyde dehydrogenase 4 family member A1)
- CRX (cone-rod homeobox)
- DYRK3 (dual specificity tyrosine phosphorylation regulated kinase 3)
- GATM (glycine amidinotransferase)
- GPAT4 (glycerol-3-phosphate acyltransferase 4)
- MYO18A (myosin XVIIIA)
- NR6A1 (nuclear receptor subfamily 6 group A member 1)
- PLD3 (phospholipase D family member 3)
- POLL (DNA polymerase lambda)
- RBM18 (RNA binding motif protein 18)
- SOCS7 (suppressor of cytokine signaling 7)
- ZBTB37 (zinc finger and BTB domain containing 37)

Weak evidence from PAR-CLIP, PMID 27292025 (6):
SPRYD4, PDGFB, ZRANB2, STX3, PPP1R15B, AQP6
